L-proline biosynthesis in Chloroflexus aurantiacus (strain ATCC 29366 / DSM 635 / J-10-fl)

Class: Amino-acid biosynthesis

Sub-pathway: L-glutamate 5-semialdehyde from L-glutamate
Step 2 of 2: Gamma-glutamyl phosphate reductase, gene proA (Caur_1616), UniProt A9WBM7, EC 1.2.1.41
  L-glutamate 5-semialdehyde + phosphate + NADP(+) = L-glutamyl 5-phosphate + NADPH + H(+) [RHEA:19541]
  Location: Cytoplasm
  Function: Catalyzes the NADPH-dependent reduction of L-glutamate 5-phosphate into L-glutamate 5-semialdehyde and phosphate. The product spontaneously undergoes cyclization to form 1-pyrroline-5-carboxylate.
  Evidence for the pathway: by sequence model
